Proposed human innate immune signaling pathways activated during V
Comparative Proteomic Analysis Reveals Activation of Mucosal Innate Immune Signaling Pathways during Cholera. Crystal N. Ellis, et al. Infect Immun. 2015 Mar;83(3):1089-1103. PMC4333457, F6

Proposed human innate immune signaling pathways activated during V. cholerae O1 infection of the duodenum. We developed this model by combining our proteomic results and the results of the pathway analyses using Ingenuity's IPA software. Our model draws connections between differentially abundant proteins in our data set (red boxes), predicted upstream regulators (blue boxes and circles), enriched canonical pathways (blue lines), and proteins/pathways known to respond to V. cholerae and cholera toxin (CT) in vitro (black boxes, circles, and lines). Dashed lines represent binding interactions, whereas solid lines with arrowheads indicate activation or regulation of a downstream protein. Solid lines with blunt ends indicate repression of a downstream protein. Upon exposure to V. cholerae, TLR4 is stimulated, which leads to activation of NF-κB and the NLRP3 inflammasome; concurrently, CT stimulates G-protein-coupled receptors (GM1), which activate p38 MAPK. These inflammatory mediators drive production of the cytokines IL-1β, IL-18, IL-6, IL-12β, and IFN-β; NOS2 is also activated, leading to nitric oxide (NO) production. IL-6, IFN-β, and IL-18 function in autocrine loops to further amplify their own production, the inflammatory response via NF-κB and NLRP3, and cell death by apoptosis. IL-17A produced by activated T cells aids in regulating innate defense protein production, such as that of S100A8 and S100A9. Interactions found using Ingenuity's Knowledge Base are labeled with actions, and references are given in parentheses (, ). IFNR, IFN receptor.

Text mining of the figure suggests these Homo sapiens genes: IL17A, TLR4, IFNR, MYD88, TYK2, JAK1, STAT2, STAT1, OSM, IRF9, TRAF6, LCN2, DEFA1, S100A8, S100A9, STAT3, MPO, EPPK1, NOS2, CASP4, NLRP3, CASP1, OLFM4, IL12B
